AXL (AXL receptor tyrosine kinase)
Homo sapiens, iPTMnet

Substrates (phosphorylation sites) (1):
- AXL (AXL receptor tyrosine kinase): Y779 (HPRD); Y821 (HPRD); Y866 (HPRD); Y779 (UniProt); Y821 (UniProt); Y866 (UniProt); PMID 9178760, 17389395, 18346204
